Organism: Streptococcus pyogenes MGAS5005
Source: CollecTF

Repressed targets (1):
- M5005_Spy_0562: site TGTAAACCCTTTCT at NC_007297.1:559519-559532, Consensus search, DNA-array expression analysis, EMSA, Luciferase reporter assay, qRT-PCR [RNA], PMID 18490461

Regulon: CcpA regulon
Regulator gene: A0A0C6FYN7
